9beta-hydroxy-pimara-7,15-diene (cpd28881) in ModelSEED biochemistry

formula C20H32, charge 0, mass 272.473

Synonyms: 9beta-pimara-7,15-diene

Formed in:
- syn-CDP <=> 9beta-hydroxy-pimara-7,15-diene (rxn28866)
Consumed in:
- 9beta-hydroxy-pimara-7,15-diene <=> 3beta-Hydroxy-9beta-pimara-7,15-dien-19,6beta-olide (rxn28867, EC 1.14.14.1)